Equation: H2 + 2 oxidized [2Fe-2S]-[ferredoxin] = 2 reduced [2Fe-2S]-[ferredoxin] + 2 H(+)
Left side:
- H2 [dihydrogen]: CHEBI:18276; formula H2, charge 0; SMILES [H][H]
- 2 x oxidized [2Fe-2S]-[ferredoxin]: GENERIC:10000; reactive part [2Fe-2S](2+) (CHEBI:33737)
Right side:
- 2 x reduced [2Fe-2S]-[ferredoxin]: GENERIC:10001; reactive part [2Fe-2S](1+) (CHEBI:33738)
- 2 x H(+) [hydron]: CHEBI:15378; formula H, charge 1; SMILES [H+]
Reaction SMILES (left to right): [H][H].S1[Fe+]S[Fe+]1.S1[Fe+]S[Fe+]1>>S1[Fe]S[Fe+]1.S1[Fe]S[Fe+]1.[H+].[H+]
Status: approved, chemically balanced.

Enzymes curated in Swiss-Prot (8 proteins, 4 organisms):
- Pyrococcus furiosus (strain ATCC 43587 / DSM 3638 / JCM 8422 / Vc1): mbhL (Q8U0Z6; experimental; PMID:10852873, PMID:11054105, PMID:12792025); mbhK (Q8U0Z7; experimental; PMID:10852873, PMID:11054105, PMID:12792025); mbhJ (Q8U0Z8; experimental; PMID:10852873, PMID:11054105, PMID:12792025)
- Clostridium pasteurianum: (P29166)
- Nitratidesulfovibrio oxamicus (strain Monticello) (Desulfovibrio vulgaris subsp. oxamicus): hydB (P13628); hydA (P13629)
- Nitratidesulfovibrio vulgaris (strain ATCC 29579 / DSM 644 / CCUG 34227 / NCIMB 8303 / VKM B-1760 / Hildenborough) (Desulfovibrio vulgaris): hydA (P07598); hydB (P07603)

Literature: PMID:11054105, PMID:9836629, PMID:12792025, PMID:10852873, PMID:164247, PMID:2173950

Enzyme classification: EC 1.12.7.2, ferredoxin hydrogenase
Gene Ontology function: GO:0008901 ferredoxin hydrogenase activity
Cross-references: MetaCyc HYDROG-RXN; KEGG R00019
Rhea entry RHEA:17445.
